Drug: Hypromellose (JP19/USP/INN)
KEGG drug D04481
Also called: Hydroxypropylmethylcellulose; Gonisol (TN)

## Efficacy
  Pharmaceutic aid (suspending, tablet excipient, viscosity-increasing)

## Classification
  Anatomical Therapeutic Chemical (ATC) classification > S SENSORY ORGANS > S01 OPHTHALMOLOGICALS > S01K SURGICAL AIDS > S01KA Viscoelastic substances > S01KA02 Hypromellose
  Classification of Japanese OTC drugs > Agents for ophthalmologic use > 65 Artificial tear
  Classification of Japanese OTC drugs > Agents for ophthalmologic use > 66 Contact lens solutions
  Risk category of Japanese OTC drugs > Third-class OTC drugs > Inorganic and organic chemicals > Hydroxypropylmethyl cellulose
  Drugs listed in the Japanese Pharmacopoeia > Chemicals

## Comment
  ATC code: S01KA02
  Chemical structure group: DG01148

## Cross-references
  CAS: 9004-65-3
  PubChem: 47206332
